Pathway figure: BCR and CD19 signaling pathways work together to promote production of IL-10
Paper: Expansion of B10 cells in vitro: Pathways, techniques and applications in transplantation (Review). Dayue Zhao, et al. Int J Mol Med. 2025 Feb;55(2). PMC11670864, F2
Text mining of the figure suggests these Homo sapiens genes: SRC, CD19, MTOR

Caption: BCR and CD19 signaling pathways work together to promote production of IL-10. Following antigen stimulation of BCR, intracellular SRC kinases bind to specific motifs and domains on both the BCR and CD19, leading to their phosphorylation. Phosphorylation of the CD19 domain allows it to interact with the recruited PI3K, which subsequently generates PIP3. This process recruits and activates intracellular Akt, ultimately promoting the expression of IL-10 by facilitating the binding of transcription factors to specific regions in the nucleus. PIP3, phosphatidylinositol (3,4,5)-trisphosphate; BCR, B cell receptor
